# NCOR-SIN3-HDAC-HESX1 complex

Organism: Homo sapiens

## Subunits
Histone deacetylase 1 (HDAC1, UniProt Q13547), EC 3.5.1.98. Responsible for the deacetylation of lysine residues on the N-terminal part of the core histones (H2A, H2B, H3 and H4). Histone deacetylation gives a tag for epigenetic repression and plays an important role in transcriptional regulation, cell cycle progression and developmental events. Histone deacetylases act via the formation of large multiprotein complexes. Deacetylates SP proteins, SP1 and SP3, and regulates their function. Component of the BRG1-RB1-HDAC1 complex, which negatively regulates the CREST-mediated transcription in resting neurons. Upon calcium stimulation, HDAC1 is released from the complex and CREBBP is recruited, which facilitates transcriptional activation. Deacetylates TSHZ3 and regulates its transcriptional repressor activity. Deacetylates 'Lys-310' in RELA and thereby inhibits the transcriptional activity of NF-kappa-B. Deacetylates NR1D2 and abrogates the effect of KAT5-mediated relieving of NR1D2 transcription repression activity. Component of a RCOR/GFI/KDM1A/HDAC complex that suppresses, via histone deacetylase (HDAC) recruitment, a number of genes implicated in multilineage blood cell development. Involved in CIART-mediated transcriptional repression of the circadian transcriptional activator: CLOCK-ARNTL/BMAL1 heterodimer. Required for the transcriptional repression of circadian target genes, such as PER1, mediated by the large PER complex or CRY1 through histone deacetylation.
Histone deacetylase 2 (HDAC2, UniProt Q92769), EC 3.5.1.98. Forms transcriptional repressor complexes by associating with MAD, SIN3, YY1 and N-COR. Interacts in the late S-phase of DNA-replication with DNMT1 in the other transcriptional repressor complex composed of DNMT1, DMAP1, PCNA, CAF1. Deacetylates TSHZ3 and regulates its transcriptional repressor activity
Homeobox expressed in ES cells 1 (HESX1, UniProt Q9UBX0). Required for the normal development of the forebrain, eyes and other anterior structures such as the olfactory placodes and pituitary gland. Possible transcriptional repressor. Binds to the palindromic PIII sequence, 5'-AGCTTGAGTCTAATTGAATTAACTGTAC-3'. HESX1 and PROP1 bind as heterodimers on this palindromic site, and, in vitro, HESX1 can antagonize PROP1 activation (By similarity).
Nuclear receptor corepressor 2 (NCOR2, UniProt Q9Y618). Mediates the transcriptional repression activity of some nuclear receptors by promoting chromatin condensation, thus preventing access of the basal transcription. Isoform 1 and isoform 5 have different affinities for different nuclear receptors
Paired amphipathic helix protein Sin3a (SIN3A, UniProt Q96ST3). Acts as a transcriptional repressor. Corepressor for REST. Interacts with MXI1 to repress MYC responsive genes and antagonize MYC oncogenic activities. Also interacts with MXD1-MAX heterodimers to repress transcription by tethering SIN3A to DNA. Acts cooperatively with OGT to repress transcription in parallel with histone deacetylation. Involved in he control of the circadian rhythms. Required for the transcriptional repression of circadian target genes, such as PER1, mediated by the large PER complex through histone deacetylation.
Paired amphipathic helix protein Sin3b (SIN3B, UniProt O75182). Acts as a transcriptional repressor. Interacts with MXI1 to repress MYC responsive genes and antagonize MYC oncogenic activities. Interacts with MAD-MAX heterodimers by binding to MAD. The heterodimer then represses transcription by tethering SIN3B to DNA. Also forms a complex with FOXK1 which represses transcription (By similarity).